MNXR125966: arsenate:(acceptor) oxidoreductase

Reaction: AH2 + arsenate = A + arsenite
Not balanced or not checked.
Compounds:
- AH2 (MNXM1102421; seedM:cpd11610)
- arsenate (MNXM1137656; chebi:48597), HAsO4, charge -2, SMILES [H]O[As](=O)([O-])[O-]
- A (MNXM35; chebi:13193), H4*, charge 0, SMILES [H][*]([H])([H])[H]
- arsenite (MNXM739272; chebi:29242), H2AsO3, charge -1, SMILES [H]O[As]([O-])O[H]
EC numbers: 1.20.99.1 (arsenate reductase (donor))

The same reaction in each source database:
- ModelSEED rxn06964 (arsenate:(acceptor) oxidoreductase; R05752): Arsenite + A = Arsenate + AH2
